Mimosine
Mammalia, Comparative Toxicogenomics Database, MeSH D008898

Effects on cell and tissue processes:
- Mimosine results in decreased cell cycle, in Cells, Cultured (PMID 7867725, 8806853)
